MNXR134038: reaction in the MetaNetX namespace

Reaction: N(2)-succinyl-L-arginine + H2O = succinate + L-arginine
Mass and charge balanced.
Compounds:
- N(2)-succinyl-L-arginine (MNXM1756; chebi:58241), C10H17N4O5, charge -1, SMILES NC(=[NH2+])NCCC[C@H](NC(=O)CCC(=O)[O-])C(=O)[O-]
- H2O (WATER; mnx:WATER), H2O, charge 0, SMILES [H]O[H]
- succinate (MNXM25; chebi:30031), C4H4O4, charge -2, SMILES O=C([O-])CCC(=O)[O-]
- L-arginine (MNXM739527; chebi:32682), C6H15N4O2, charge 1, SMILES NC(=[NH2+])NCCC[C@H]([NH3+])C(=O)[O-]
EC numbers: 3.5.1

The same reaction in each source database:
- SABIO-RK 9830: H2O + N-Succinyl-L-arginine = L-Arginine + Succinate
